Regulated entity: ERG
Type: protein
Organism: Homo sapiens
Identifier: P11308
Protein name: Transcriptional regulator ERG

Curated causal relations that act on it:
1. ERG (Transcriptional regulator ERG) increases the expression of ERG by transcriptional regulation (indirect).
  Evidence (PMID 21536859; Homo sapiens, T-cell acute lymphoblastic leukemia cell): We further demonstrate that ERG expression in primary human T-ALL cells is mediated by the binding of other T-cell oncogenes SCL/TAL1, LMO2, and LYL1 in concert with ERG, FLI1, and GATA3 to the ERG +85 enhancer.
2. FLI1 (Friend leukemia integration 1 transcription factor) increases the expression of ERG by transcriptional regulation (indirect).
  Evidence (PMID 21536859; Homo sapiens, T-cell acute lymphoblastic leukemia cell): We further demonstrate that ERG expression in primary human T-ALL cells is mediated by the binding of other T-cell oncogenes SCL/TAL1, LMO2, and LYL1 in concert with ERG, FLI1, and GATA3 to the ERG +85 enhancer.
3. GATA3 (Trans-acting T-cell-specific transcription factor GATA-3) increases the expression of ERG by transcriptional regulation (indirect).
  Evidence (PMID 21536859; Homo sapiens): We further demonstrate that ERG expression in primary human T-ALL cells is mediated by the binding of other T-cell oncogenes SCL/TAL1, LMO2, and LYL1 in concert with ERG, FLI1, and GATA3 to the ERG +85 enhancer.
4. LMO2 (Rhombotin-2) increases the expression of ERG by transcriptional regulation (indirect).
  Evidence (PMID 21536859; Homo sapiens, T-cell acute lymphoblastic leukemia cell): We further demonstrate that ERG expression in primary human T-ALL cells is mediated by the binding of other T-cell oncogenes SCL/TAL1, LMO2, and LYL1 in concert with ERG, FLI1, and GATA3 to the ERG +85 enhancer.
5. LYL1 (Protein lyl-1) increases the expression of ERG by transcriptional regulation (indirect).
  Evidence (PMID 21536859; Homo sapiens): We further demonstrate that ERG expression in primary human T-ALL cells is mediated by the binding of other T-cell oncogenes SCL/TAL1, LMO2, and LYL1 in concert with ERG, FLI1, and GATA3 to the ERG +85 enhancer.
6. TAL1 (T-cell acute lymphocytic leukemia protein 1) increases the expression of ERG by transcriptional regulation (indirect).
  Evidence (PMID 21536859; Homo sapiens, T-cell acute lymphoblastic leukemia cell): We further demonstrate that ERG expression in primary human T-ALL cells is mediated by the binding of other T-cell oncogenes SCL/TAL1, LMO2, and LYL1 in concert with ERG, FLI1, and GATA3 to the ERG +85 enhancer.
7. CSNK1A1 (Casein kinase I isoform alpha) destabilizes ERG by phosphorylation at Ser39 (EMTASSSsDYGQTSK), Ser38 (TEMTASSsSDYGQTS).
  Evidence (PMID 26344095; in vitro): Using in vitro kinase assays, we further demonstrated that deletion of degron 1 largely abolished CKI-mediated phosphorylation of ERG (Figure S5B), indicating that serine residues within degron 1 are the major CKI phosphorylation sites.
8. CSNK1D (Casein kinase I isoform delta) down-regulates the activity of ERG by phosphorylation.
  Evidence (PMID 26344095; Homo sapiens): Interestingly, only CKId, but not other CKI isoforms or CKII could promote ERG degradation under ectopic expression conditions (XREF_FIG). These results indicate that phosphorylation of ERG by CKIdelta within the SPOP-recognition degron triggers its interaction with SPOP to promote ERG destruction .
9. GSK3B (Glycogen synthase kinase-3 beta) destabilizes ERG by phosphorylation at Thr180 (KDDFQRLtPSYNADI).
  Evidence (PMID 32871104; Homo sapiens, prostate cancer cell line): Here, we demonstrate that DNA damage induces proteasomal degradation of wild-type ERG and TMPRSS2-ERG oncoprotein through ERG threonine-187 and tyrosine-190 phosphorylation mediated by GSK3β and WEE1, respectively.
10. WEE1 (Wee1-like protein kinase) destabilizes ERG by phosphorylation at Tyr183 (FQRLTPSyNADILLS).
  Evidence (PMID 32871104; Homo sapiens, prostate cancer cell line): Here, we demonstrate that DNA damage induces proteasomal degradation of wild-type ERG and TMPRSS2-ERG oncoprotein through ERG threonine-187 and tyrosine-190 phosphorylation mediated by GSK3β and WEE1, respectively.
11. RAD21 (Double-strand-break repair protein rad21 homolog) down-regulates the activity of ERG by relocalization.
  Evidence (PMID 26607380; Homo sapiens, acute myeloid leukemia cell): Large-scale AML genome re-sequencing efforts have identified novel recurrently mutated genes, including the members of the cohesin complex (RAD21, SMC3, SMC1A, and STAG2), implicated in the pathogenesis of this disease.Using ATAC-seq, we determined that mutant cohesin lead to a state of elevated chromatin accessibility and higher predicted binding at transcription factor binding sites for ERG, GATA2, and RUNX1. Moreover, using ChIP-Seq, we formally demonstrated increased binding of GATA2 and RUNX1 to these sites. Finally, we demonstrated that knockdown of these three TFs in human HSPC can revert the differentiation block induced by mutant cohesin. These results support a model in which mutant cohesin impairs hematopoietic differentiation and enforces stem cell programs through the modulation of ERG, GATA2, and RUNX1 chromatin accessibility, expression, and activity.
12. KDM6A (Lysine-specific demethylase 6A) represses the expression of ERG by transcriptional regulation.
  Evidence (PMID 29736013; Homo sapiens): Our findings reveal a dual role for UTX in suppressing acute myeloid leukaemia via repression of oncogenic ETS and upregulation of tumor suppressive GATA programs. several ETS transcription factors, including Elf4, Etv6, Erg, Fli1, Ets2, Spi1 and Elk3 were upregulated immediately after Utx loss in the preleukaemic phase
13. TRIM25 (E3 ubiquitin/ISG15 ligase TRIM25) down-regulates the quantity of ERG by ubiquitination.
  Evidence (PMID 27626314; Homo sapiens): We demonstrate that TRIM25 polyubiquitinates ERG in vitro and that inactivation of TRIM25 resulted in reduced polyubiquitination and stabilization of ERG. Our previous discovery of USP9X as an ERG stabilizing deubiquitinase suggests that reduction of ERG protein levels by TRIM25 mediated proteasomal degradation is prevented by expression of USP9X in fusion positive prostate cancer cells. Using several biochemical assays we show that TRIM25 mediates the polyubiquitination of full-length ERG as well as N-terminally truncated ERG.
  Evidence (PMID 27626314; Homo sapiens): Since K48 chain linking generally targets proteins for proteasomal degradation, these results are consistent with the premise that TRIM25 promotes proteasomal degradation of ERG. Using several biochemical assays we show that TRIM25 mediates the polyubiquitination of full-length ERG as well as N-terminally truncated ERG. We demonstrate that TRIM25 polyubiquitinates ERG in vitro and that inactivation of TRIM25 resulted in reduced polyubiquitination and stabilization of ERG.